Reaction: NADH + 5,10-methenyl-5,6,7,8-tetrahydromethanopterin = 5,10-methylenetetrahydromethanopterin + NAD(+)
Mass and charge balanced.
Compounds:
- NADH (MNXM10; chebi:57945), C21H27N7O14P2, charge -2, SMILES NC(=O)C1=CN([C@@H]2O[C@H](COP(=O)([O-])OP(=O)([O-])OC[C@H]3O[C@@H](N4C=NC5=C4N=CN=C5N)[C@H](O)[C@@H]3O)[C@@H](O)[C@H]2O)C=CC1
- 5,10-methenyl-5,6,7,8-tetrahydromethanopterin (MNXM740011; chebi:58337), C31H41N6O16P, charge -2, SMILES C[C@@H]1NC2=C(C(=O)NC(N)=N2)[N+]2=CN(C3=CC=C(C[C@H](O)[C@H](O)[C@H](O)CO[C@H]4O[C@H](COP(=O)([O-])O[C@@H](CCC(=O)[O-])C(=O)[O-])[C@@H](O)[C@H]4O)C=C3)[C@H](C)[C@@H]12
- 5,10-methylenetetrahydromethanopterin (MNXM1103747; chebi:57818), C31H42N6O16P, charge -3, SMILES C[C@@H]1NC2=C(C(=O)NC(N)=N2)N2CN(C3=CC=C(C[C@H](O)[C@H](O)[C@H](O)CO[C@H]4O[C@H](COP(=O)([O-])O[C@@H](CCC(=O)[O-])C(=O)[O-])[C@@H](O)[C@H]4O)C=C3)[C@H](C)[C@@H]12
- NAD(+) (MNXM8; chebi:57540), C21H26N7O14P2, charge -1, SMILES NC(=O)C1=CC=C[N+]([C@@H]2O[C@H](COP(=O)([O-])OP(=O)([O-])OC[C@H]3O[C@@H](N4C=NC5=C4N=CN=C5N)[C@H](O)[C@@H]3O)[C@@H](O)[C@H]2O)=C1

The same reaction in each source database:
- Rhea: 5,10-methylenetetrahydromethanopterin + NAD(+) = 5,10-methenyl-5,6,7,8-tetrahydromethanopterin + NADH
- ModelSEED: NAD + 5,10-Methylenetetrahydromethanopterin = NADH + 5,10-Methenyltetrahydromethanopterin

Names: RXN-2883.c.metaexp.NAD_NADH
EC numbers: 1.5.1.-
Source identifiers: Rhea 53384, ModelSEED rxn37236
MetaNetX MNXR170049
